Reaction: 9 H(+) + Co-precorrin-5B + acetaldehyde = Cobalt-precorrin 5 + H2O
Mass and charge balanced.
Compounds:
- H(+) (MNXM1; mnx:PROTON), H, charge 1, SMILES [H+]
- Co-precorrin-5B (MNXM736807; chebi:60063), C43H42CoN4O16, charge -8, SMILES C[C@]1(CC(=O)[O-])C(CCC(=O)[O-])=C2C[C@@]3(C)C(CC(=O)[O-])=C(CCC(=O)[O-])C4=CC5=[N+]6C(=C7N8C(=CC1=[N+]2[Co-2]86N43)[C@@H](CCC(=O)[O-])[C@]7(C)CC(=O)[O-])[C@H](CC(=O)[O-])[C@@]5(C)CCC(=O)[O-]
- acetaldehyde (MNXM75; chebi:15343), C2H4O, charge 0, SMILES CC=O
- Cobalt-precorrin 5 (MNXM736804; keggC:C11541), C45H53CoN4O16, charge 1, SMILES CC1OC(=O)C[C@@]2(C)[C@H](CCC(=O)O)C3=NC12C1=N/C(=C\C2=N[C@@](C)(CC4=C(CCC(=O)O)[C@](C)(CC(=O)O)/C(=C/3)N4[Co+])C(CC(=O)O)=C2CCC(=O)O)[C@](C)(CCC(=O)O)C1CC(=O)O
- H2O (WATER; mnx:WATER), H2O, charge 0, SMILES [H]O[H]

The same reaction in each source database:
- ModelSEED: H2O + Cobalt-precorrin 5 = H+ + Acetaldehyde + Cobalt-precorrin 5B

Names: cobalt-precorrin 5A acylhydrolase; CbiG (gene name); Cobalt-precorrin5A hydrolase; R07772; cobalt-precorrin 5A hydrolase; COPREC5AHy
EC numbers: 3.7.1.12 (cobalt-precorrin 5A hydrolase)
Source identifiers: ModelSEED rxn07586, ModelSEED rxn30256
MetaNetX MNXR135638
